Organism: Homo sapiens
Category: Metabolite Pathway / Drug Action

## Summary
Thonzylamine is an H1-antihistamine. H1-antihistamines interfere with the agonist action of histamine at the H1 receptor and are administered to attenuate inflammatory process in order to treat conditions such as allergic rhinitis, allergic conjunctivitis, and urticaria. H1-antihistamines act on H1 receptors in T-cells to inhibit the immune response, in blood vessels to constrict dilated blood vessels, and in smooth muscles of lungs and intestines to relax those muscles. H1-antihistamines interfere with the agonist action of histamine at the H1 receptor and are administered to attenuate inflammatory process in order to treat conditions such as allergic rhinitis, allergic conjunctivitis, and urticaria. Reducing the activity of the NF-κB immune response transcription factor through the phospholipase C and the phosphatidylinositol (PIP2) signalling pathways also decreases antigen presentation and the expression of pro-inflammatory cytokines, cell adhesion molecules, and chemotactic factors. Furthermore, lowering calcium ion concentration leads to increased mast cell stability which reduces further histamine release. First-generation antihistamines readily cross the blood-brain barrier and cause sedation and other adverse central nervous system (CNS) effects (e.g. nervousness and insomnia). Second-generation antihistamines are more selective for H1-receptors of the peripheral nervous system (PNS) and do not cross the blood-brain barrier. Consequently, these newer drugs elicit fewer adverse drug reactions.

## Proteins
Nuclear factor NF-kappa-B p105 subunit (NFKB1, P19838); Inositol 1,4,5-trisphosphate receptor type 1 (ITPR1, Q14643); Protein kinase C alpha type (PRKCA, P17252); Voltage-dependent P/Q-type calcium channel subunit alpha-1A (CACNA1A, O00555); Voltage-dependent L-type calcium channel subunit beta-1 (CACNB1, Q02641); Voltage-dependent calcium channel subunit alpha-2/delta-2 (CACNA2D2, Q9NY47); Histamine H1 receptor (HRH1, P35367); Phospholipase

## Genes in the diagram
PRKCB, GNAQ, PLCB1

## Compounds and other labels in the diagram
Antigen; Calcium; diacylglycerol; Histamine; Inhibition; Inositol 1,4,5-trisphosphate; Phosphatidylinositol 4,5-bisphosphate; Protein; Thonzylamine

## References
PMID 22035879, PMID 7913608, PMID 2174351, PMID 29126136, PMID 11118617, PMID 10760467, PMID 9628581, PMID 7945203, PMID 7852357, PMID 7500840, PMID 11176968, PMID 10049321, PMID 8898206, PMID 1385409, PMID 1309651, PMID 7916667, PMID 9880589, PMID 10766861

Pathway: Thonzylamine H1-Antihistamine Immune Response Action Pathway (SMP0175118, PW176805)